Published model iMP429_fixed: ROS Detoxification
Organism: an organism that the file does not name
1 reaction and 1 gene.
The model file names no subsystems; reactions are grouped by the subsystem or pathway that their identifiers have in BiGG, VMH, KEGG or MetaCyc, so a group may be only a fragment of its pathway.

reaction | equation | compartment | EC | gene rule | PMID
SPODM: superoxide dismutase | 2 H+ + 2 Superoxide anion → Hydrogen peroxide + O2 | cytosol | 1.15.1.1 | stu0720 | -